Reaction: a di-trans,poly-cis-dolichyl phosphate + an alpha-D-Glc-(1->3)-alpha-D-Glc-(1->3)-alpha-D-Man-(1->2)-alpha-D-Man-(1->2)-alpha-D-Man-(1->3)-[alpha-D-Man-(1->2)-alpha-D-Man-(1->3)-[alpha-D-Man-(1->2)-alpha-D-Man-(1->6)]-alpha-D-Man-(1->6)]-beta-D-Man-(1->4)-beta-D-GlcNAc-(1->4)-alpha-D-GlcNAc-diphospho-di-trans,poly-cis-dolichol = a di-trans,poly-cis-dolichyl beta-D-glucosyl phosphate + an alpha-D-Glc-(1->3)-alpha-D-Man-(1->2)-alpha-D-Man-(1->2)-alpha-D-Man-(1->3)-[alpha-D-Man-(1->2)-alpha-D-Man-(1->3)-[alpha-D-Man-(1->2)-alpha-D-Man-(1->6)]-alpha-D-Man-(1->6)]-beta-D-Man-(1->4)-beta-D-GlcNAc-(1->4)-alpha-D-GlcNAc-diphospho-di-trans,poly-cis-dolichol
Not balanced or not checked.
Compounds:
- a di-trans,poly-cis-dolichyl phosphate (MNXM1560871; rheaP:19498)
- an alpha-D-Glc-(1->3)-alpha-D-Glc-(1->3)-alpha-D-Man-(1->2)-alpha-D-Man-(1->2)-alpha-D-Man-(1->3)-[alpha-D-Man-(1->2)-alpha-D-Man-(1->3)-[alpha-D-Man-(1->2)-alpha-D-Man-(1->6)]-alpha-D-Man-(1->6)]-beta-D-Man-(1->4)-beta-D-GlcNAc-(1->4)-alpha-D-GlcNAc-diphospho-di-trans,poly-cis-dolichol (MNXM1560892; rheaP:19522)
- a di-trans,poly-cis-dolichyl beta-D-glucosyl phosphate (MNXM1560875; rheaP:19502)
- an alpha-D-Glc-(1->3)-alpha-D-Man-(1->2)-alpha-D-Man-(1->2)-alpha-D-Man-(1->3)-[alpha-D-Man-(1->2)-alpha-D-Man-(1->3)-[alpha-D-Man-(1->2)-alpha-D-Man-(1->6)]-alpha-D-Man-(1->6)]-beta-D-Man-(1->4)-beta-D-GlcNAc-(1->4)-alpha-D-GlcNAc-diphospho-di-trans,poly-cis-dolichol (MNXM1560891; rheaP:19521)

The same reaction in each source database:
- Rhea: an alpha-D-Glc-(1->3)-alpha-D-Man-(1->2)-alpha-D-Man-(1->2)-alpha-D-Man-(1->3)-[alpha-D-Man-(1->2)-alpha-D-Man-(1->3)-[alpha-D-Man-(1->2)-alpha-D-Man-(1->6)]-alpha-D-Man-(1->6)]-beta-D-Man-(1->4)-beta-D-GlcNAc-(1->4)-alpha-D-GlcNAc-diphospho-di-trans,poly-cis-dolichol + a di-trans,poly-cis-dolichyl beta-D-glucosyl phosphate = an alpha-D-Glc-(1->3)-alpha-D-Glc-(1->3)-alpha-D-Man-(1->2)-alpha-D-Man-(1->2)-alpha-D-Man-(1->3)-[alpha-D-Man-(1->2)-alpha-D-Man-(1->3)-[alpha-D-Man-(1->2)-alpha-D-Man-(1->6)]-alpha-D-Man-(1->6)]-beta-D-Man-(1->4)-beta-D-GlcNAc-(1->4)-alpha-D-GlcNAc-diphospho-di-trans,poly-cis-dolichol + a di-trans,poly-cis-dolichyl phosphate + H(+)

Names: dolichyl-P-Glc:Glc1Man9GlcNAc2-PP-dolichol alpha-1,3-glucosyltransferase
EC numbers: 2.4.1.265 (dolichyl-P-Glc:Glc1Man9GlcNAc2-PP-dolichol alpha-1,3-glucosyltransferase)
Source identifiers: Rhea 31307
MetaNetX MNXR166705
